Curated chemical-gene interactions, Comparative Toxicogenomics Database
Organism: Sus scrofa

Interactions in context:
- the compound inhibits the reaction [Glyphosate results in increased expression of CXCL8 mRNA] (PMID 35388968)
- the compound inhibits the reaction [Glyphosate results in increased expression of IL1B mRNA] (PMID 35388968)
- the compound inhibits the reaction [Glyphosate results in increased expression of IL6 mRNA] (PMID 35388968)

Compound: pyrrolidine dithiocarbamic acid (MeSH C020972)
